Curated chemical-gene interactions, Comparative Toxicogenomics Database
Organism: Electrophorus electricus

The compound results in decreased activity of protein:
- BCHE (PMID 33400519)

Compound: Physostigmine (MeSH D010830)
